Organism: Homo sapiens
Category: Metabolic

Proteins
Cytochrome P450 1A2 (CYP1A2, P05177)

Compounds and other labels in the diagram
Adapalene; Liver

Description
Adapalene is a third-generation topical retinoid with anti-comedogenic, comedolytic, and anti-inflammatory properties used to treat acne vulgaris in adolescents and adults. Extensive information regarding adapalene metabolism in humans is unavailable, although it is known to accumulate in the liver and GI-tract. In human, mouse, rat, rabbit, and dog cultured hepatocytes, metabolism appears to affect the methoxybenzene moiety but remains incompletely characterized. The major products of metabolism are glucuronides. Approximately 25% of the drug is metabolized; the rest is excreted as parent drug. Adapalene PIS1M1 is a metabolite of Adapalene predicted with biotransformer.

References
PMID 35536252

Pathway: Adapalene Predicted Metabolism (PW175932)